Pyruvate fermentation to lactate in Staphylococcus epidermidis (strain ATCC 12228 / FDA PCI 1200)

Class: Fermentation

Sub-pathway: (S)-lactate from pyruvate
Step 1 of 1: L-lactate dehydrogenase, gene ldh (SE_2145), UniProt Q8CMZ0, EC 1.1.1.27
  (S)-lactate + NAD(+) = pyruvate + NADH + H(+) [RHEA:23444]
  Regulation: Allosterically activated by fructose 1,6-bisphosphate (FBP).
  Location: Cytoplasm
  Evidence for the pathway: by sequence model
